Organism: Vibrio atlanticus (strain LGP32) (Vibrio splendidus (strain Mel32))

Sub-pathway: D-fructose 6-phosphate from N-acetylneuraminate
Step 5 of 5: Glucosamine-6-phosphate deaminase, gene nagB (VS_II1435), UniProt B7VTI0, EC 3.5.99.6
  alpha-D-glucosamine 6-phosphate + H2O = beta-D-fructose 6-phosphate + NH4(+) [RHEA:12172]
  Regulation: Allosterically activated by N-acetylglucosamine 6-phosphate (GlcNAc6P).
  Function: Catalyzes the reversible isomerization-deamination of glucosamine 6-phosphate (GlcN6P) to form fructose 6-phosphate (Fru6P) and ammonium ion.
  Evidence for the pathway: by sequence model

Pathway: N-acetylneuraminate degradation (amino-sugar metabolism) in Vibrio atlanticus (strain LGP32) (Vibrio splendidus (strain Mel32)).
